Pathway figure: Involvement of the cytoskeleton in the immune response to viral infections
Paper: The Host Cytoskeleton Functions as a Pleiotropic Scaffold: Orchestrating Regulation of the Viral Life Cycle and Mediating Host Antiviral Innate Immune Responses. Meilin Li, et al. Viruses. 2023 Jun;15(6). PMC10301361, F4
Text mining of the figure suggests these Homo sapiens genes: MAVS, TBK1, IRF3

Caption: Involvement of the cytoskeleton in the immune response to viral infections. The inclusion of actin, the microtubule, and vimentin affects the regulation of the RLR signaling pathway in interferon production. (A) R12C can be released from the actin phosphatase complex during viral infection and participate in the binding of RLRs to PP1α/γ. (B) GEF-H1 can be released from the microtubule motor protein complex during viral infection and affect the phosphorylation of IRF3. (C) Vimentin can regulate TBK1 and IKKε, and affect the phosphorylation and nuclear import of IRF3. (D) The actin nucleating factor Spir-1 interacts with the K7 protein of vaccinia virus upon infection, promoting the IRF3 activation downstream of MAVS and upstream of IKK or TBK1. RLRs, retinoic acid-inducible gene I (RIG-I)-like receptor. R12C, a regulatory subunit of the protein phosphatase 1 (PP1). GEF-H1, guanine nucleotide exchange factor. IRF3, interferon regulatory factor. TBK1, TANK-binding kinase 1. IKKε, IκB kinase epsilon
